OR10H1 (Homo sapiens): relations recorded in Comparative Toxicogenomics Database
Gene-to-gene relations here were derived automatically, often by joining two papers through a shared chemical. They need not mean that one gene acts on the other.

OR10H1 is affected by 4-nonylphenol [PMID 23626723]; 4-tert-octylphenol [PMID 23626723]; CGP 52608 [PMID 28238834]; aristolochic acid A [PMID 33212167]; benzo[a]pyrene [PMID 27901495].
OR10H1 is in a complex with RORA.